RHEA:30659: 4-(phosphooxy)-L-threonine + H2O = 4-hydroxy-L-threonine + phosphate

Left side:
- 4-(phosphooxy)-L-threonine [4-(phosphonatooxy)-L-threonine(2−)]: CHEBI:58452; formula C4H8NO7P, charge -2; SMILES [NH3+][C@H](C(=O)[O-])[C@H](O)COP(=O)([O-])[O-]
- H2O [water]: CHEBI:15377; formula H2O, charge 0; SMILES O
Right side:
- 4-hydroxy-L-threonine [4-hydroxy-L-threonine zwitterion]: CHEBI:60904; formula C4H9NO4, charge 0; SMILES [NH3+][C@H](C(=O)[O-])[C@H](O)CO
- phosphate [hydrogenphosphate]: CHEBI:43474; formula HO4P, charge -2; SMILES O=P([O-])([O-])O
Reaction SMILES (left to right): [NH3+][C@H](C(=O)[O-])[C@H](O)COP(=O)([O-])[O-].[H]O[H]>>[NH3+][C@H](C(=O)[O-])[C@H](O)CO.O=P([O-])([O-])O
Status: approved, chemically balanced.
Cross-references: KEGG R05086
